Raf1: innate immunity interactions
Curated in InnateDB. Organism: Mus musculus.

- Complex of 3 interactors (physical association). affinity chromatography technology, PMID 7969158
- Complex of 3 interactors (physical association). anti tag coimmunoprecipitation, epithelial cell, colon, PMID 15520859
- Complex of 6 interactors (physical association). anti tag coimmunoprecipitation, fibroblast, embryonic fibroblast cell line, PMID 15121859
- GRB10 physically interacts with Raf1 (physical interaction). anti tag coimmunoprecipitation, kidney cell line, PMID 17535812
- Grb10 physically interacts with Raf1 (physical interaction). two hybrid, PMID 17535812
- HRAS physically interacts with Raf1 (physical interaction). two hybrid, PMID 10369681; affinity chromatography technology, PMID 7969158
- Map3k5 physically interacts with Raf1 (physical interaction). coimmunoprecipitation, fibroblast, connective tissue, PMID 11427728
- Phosphorylation of Raf1 by Pak1 (phosphorylation; Raf1 as enzyme target, Pak1 as enzyme). phosphatase assay, PMID 11274179
- Prkaca physically interacts with Raf1 (physical interaction). coimmunoprecipitation, fibroblast, PMID 12801936
- Raf1 physically interacts with Ksr1 (physical interaction). anti bait coimmunoprecipitation, PMID 17174095; anti tag coimmunoprecipitation, fibroblast, PMID 17174095; anti bait coimmunoprecipitation, PMID 9115393
- Raf1 physically interacts with Prkce (physical interaction). coimmunoprecipitation, macrophage, bone marrow, PMID 16709817
- Rock2 physically interacts with Raf1 (physical interaction). coimmunoprecipitation, fibroblast, embryonic fibroblast cell line, PMID 15753127
- TSC22D3 physically interacts with Raf1 (physical interaction). gst pull down, PMID 12391160
- Tsc22d3 physically interacts with Raf1 (physical interaction). coimmunoprecipitation, thymocyte, PMID 12391160
- Ywhaz physically interacts with Raf1 (physical interaction). anti tag coimmunoprecipitation, fibroblast, kidney, PMID 12801936